Phenylalanine Metabolism (SMP0002442, PW002552)

Organism: Arabidopsis thaliana
Category: Metabolite Pathway / Metabolic

Summary:
Phenylalanine metabolism starts with chorismate reacting with chorismate mutase resulting in the release of prephenate. Prephenate can be converted into L-arogenate or 2-oxo-3-phenylpropanoic acid. Arogenate interacts with an arogenate dehydratase complex resulting in the release of phenylalanine. 2-oxo-3-phenylpropanoic acid reacts either with a pyruvate aminotransferase or with a TAT2 resulting in the release of phenylalanine. Phenylalanine reacts with an aminotransferase or a tryptophan pyruvate aminotransferase resulting in the release of 2-oxo-3-phenylpropanoic acid. The latter compound reacts with pyruvate decarboxylase resulting in the release of phenylacetaldehyde which then reacts spontaneously resulting in the release of 2-phenylethanol

Proteins:
Tryptophan aminotransferase-related protein 1 (TAR1, Q9LR29); L-tryptophan--pyruvate aminotransferase 1 (TAA1, Q9S7N2); Tryptophan aminotransferase-related protein 2 (TAR2, Q94A02); Probable aminotransferase ACS10 (ACS10, Q9LQ10); Probable aminotransferase ACS12 (ACS12, Q8GYY0); Arogenate dehydratase/prephenate dehydratase 1, chloroplastic (ADT1, Q9SA96); Arogenate dehydratase/prephenate dehydratase 6, chloroplastic (ADT6, Q9SGD6); Pyruvate decarboxylase 1 (AT4G33070, O82647); Probable aminotransferase TAT2 (TAT7, Q9FN30); Bifunctional aspartate aminotransferase and glutamate/aspartate-prephenate aminotransferase (AAT, Q9SIE1); Chorismate mutase 2 (CM2, Q9S7H4); Arogenate dehydratase 3, chloroplastic (PD1, Q9ZUY3); Arogenate dehydratase/prephenate dehydratase 2, chloroplastic (ADT2, Q9SSE7); Pyruvate decarboxylase 3 (PDC3, Q9M039); pyruvate decarboxylase 2 (PDC2, Q9FFT4); Pyruvate decarboxylase 4 (AT5G01320, Q9M040); Chorismate mutase 1, chloroplastic (CM1, P42738); Chorismate mutase 3, chloroplastic (CM3, Q9C544)

Metabolites:
2-Oxo-3-phenylpropanoic acid (Mixture oxo and keto); 2-Phenylethanol; 4-Hydroxyphenylpyruvic acid; Carbon dioxide; Chorismate; Hydrogen Ion; L-Alanine; L-Arogenate; L-Glutamic acid; L-Phenylalanine; L-Tyrosine; NAD; NADH; Oxoglutaric acid; Phenylacetaldehyde; Prephenate; Pyruvic acid; Water

Steps:
1. Chorismate [Chloroplast] => Prephenate; catalysed by Chorismate mutase 2 (CM2), Chorismate mutase 3, chloroplastic (CM3) in Chloroplast, Chorismate mutase 1, chloroplastic (CM1) in Chloroplast; EC 5.4.99.5
2. Transport: Prephenate [Cytoplasm] => Prephenate [Chloroplast]
3. Hydrogen Ion + Prephenate => Water + 2-Oxo-3-phenylpropanoic acid (Mixture oxo and keto) + Carbon dioxide; catalysed by Arogenate dehydratase/prephenate dehydratase (ADT2, ADT6, ADT1, PD1); EC 4.2.1.51,4.2.1.91; in Chloroplast
4. Hydrogen Ion + 2-Oxo-3-phenylpropanoic acid (Mixture oxo and keto) => Carbon dioxide + Phenylacetaldehyde; catalysed by pyruvate decarboxylase (PDC2, AT5G01320, PDC3, AT4G33070); EC 4.1.1.1; in Cytosol
5. Hydrogen Ion + NADH + Phenylacetaldehyde => NAD + 2-Phenylethanol; in Cytosol
6. 2-Oxo-3-phenylpropanoic acid (Mixture oxo and keto) + L-Tyrosine => L-Phenylalanine + 4-Hydroxyphenylpyruvic acid; catalysed by Probable aminotransferase TAT2 (TAT7); EC 2.6.1.-
7. L-Phenylalanine + Pyruvic acid <=> L-Alanine + 2-Oxo-3-phenylpropanoic acid (Mixture oxo and keto); catalysed by L-tryptophan--pyruvate aminotransferase (TAR1, TAR2, TAA1); in Chloroplast
8. L-Glutamic acid + 2-Oxo-3-phenylpropanoic acid (Mixture oxo and keto) <=> Oxoglutaric acid + L-Phenylalanine; catalysed by L-tryptophan--pyruvate aminotransferase (TAA1, TAR1, TAR2), aspartate transaminase (ACS10, ACS12); EC 2.6.1.-
9. Prephenate + L-Glutamic acid <=> L-Arogenate + Oxoglutaric acid; catalysed by Bifunctional aspartate aminotransferase and glutamate/aspartate-prephenate aminotransferase (AAT) in Chloroplast; EC 2.6.1.1,2.6.1.78, 2.6.1.79
10. Hydrogen Ion + L-Arogenate => Water + L-Phenylalanine + Carbon dioxide; catalysed by Arogenate dehydratase/prephenate dehydratase (ADT2, ADT6, ADT1, PD1); in Chloroplast

References:
PMID 12968022, PMID 16008101, PMID 17726025, PMID 20921162, PMID 22554242, PMID 22404468, PMID 24270997, PMID 10198110, PMID 9701587, PMID 18394997, PMID 18394996, PMID 16415218, PMID 3463961, PMID 22303258, PMID 19136569, PMID 10819329, PMID 27862469, PMID 8224252, PMID 10564818